Camera-type eye photoreceptor cell development enabled by tulp1a and tulp1b Drer
GO-CAM causal activity model. Organism: Danio rerio.

Activities:
1. activity of tulp1a [mutant phenotype: PMID 36396940]
   is causally upstream of or within regulation of neural retina development [mutant phenotype: PMID 36396940]

2. activity of tulp1b [mutant phenotype: PMID 36396940]
   is causally upstream of or within regulation of neural retina development [mutant phenotype: PMID 36396940]

3. activity of tulp1a [genetic interaction: PMID 36396940]
   is causally upstream of or within regulation of cilium assembly [genetic interaction: PMID 36396940]

4. activity of tulp1b [genetic interaction: PMID 36396940]
   is causally upstream of or within regulation of cilium assembly [genetic interaction: PMID 36396940]

5. activity of tulp1a [mutant phenotype: PMID 36396940]
   is causally upstream of or within camera-type eye photoreceptor cell development [mutant phenotype: PMID 36396940]

6. activity of tulp1b [mutant phenotype: PMID 36396940]
   is causally upstream of or within camera-type eye photoreceptor cell development [mutant phenotype: PMID 36396940]

7. activity of tulp1a [genetic interaction: PMID 36396940]
   is causally upstream of or within regulation of ferroptosis [genetic interaction: PMID 36396940]

8. activity of tulp1b [genetic interaction: PMID 36396940]
   is causally upstream of or within regulation of ferroptosis [genetic interaction: PMID 36396940]
Other statements:
- camera-type eye photoreceptor cell development
- molecular_function
- regulation of neural retina development
- tulp1a
- tulp1b

Gene products: tulp1a, tulp1b